Pathway: FAD biosynthesis
Organism: Methanococcus voltae (strain ATCC BAA-1334 / A3)

Class: Cofactor biosynthesis

Sub-pathway: FAD from FMN
Step 1 of 1: FAD synthase, gene ribL (Mvol_0889), UniProt D7DTT8, EC 2.7.7.2
  FMN + ATP + H(+) = FAD + diphosphate [RHEA:17237]
  Cofactors: a divalent metal cation
  Evidence for the pathway: by sequence model
